Thermodynamics of the reactions of ,-trehalose phosphorylase (EC 2.4.1.64), NIST TECRDB

,-trehalose(aq) + orthophosphate(aq) = D-glucose(aq) + D-glucose 1-phosphate(aq)
  Marechal L.R.; Belocopitow E.; J. Biol. Chem.; 247 3223 (1972). Method: enzymatic assay and spectrophotometry. Buffer: imidazole (0.040 mol dm-3) + HCl.
  - K' 0.059, T 310.15 K, pH 6.3, rating C
  - K' 0.24, T 310.15 K, pH 7, rating C